MNXR161554: Phospholipid: diacylglycerol acyltransferase (18:2(9Z,12Z)/20:5(5Z,8Z,11Z,14Z,17Z)/18:2(9Z,12Z))

Reaction: 1,2-Diacyl-sn-glycerol(18:2(9Z,12Z)/20:5(5Z,8Z,11Z,14Z,17Z)) (MNXM1091559) + Phosphatidylcholine(20:5(5Z,8Z,11Z,14Z,17Z)/18:2(9Z,12Z)) (MNXM1093799) = 1-20:5(5Z,8Z,11Z,14Z,17Z)-2-lysophosphatidylcholine (MNXM1091654) + Triacylglycerol (18:2(9Z,12Z)/20:5(5Z,8Z,11Z,14Z,17Z)/18:2(9Z,12Z)) (MNXM1094223)
Not balanced or not checked.
Compounds:
- 1,2-Diacyl-sn-glycerol(18:2(9Z,12Z)/20:5(5Z,8Z,11Z,14Z,17Z)) (MNXM1091559; biggM:12dgr182n6205n3)
- Phosphatidylcholine(20:5(5Z,8Z,11Z,14Z,17Z)/18:2(9Z,12Z)) (MNXM1093799; biggM:pc205n3182n6)
- 1-20:5(5Z,8Z,11Z,14Z,17Z)-2-lysophosphatidylcholine (MNXM1091654; biggM:1agpc205)
- Triacylglycerol (18:2(9Z,12Z)/20:5(5Z,8Z,11Z,14Z,17Z)/18:2(9Z,12Z)) (MNXM1094223; biggM:tag182n6205n3182n6)

The same reaction in each source database:
- BiGG PLDAGAT_LNA_EPA_LNA_PC_7_c (Phospholipid: diacylglycerol acyltransferase (18:2(9Z,12Z)/20:5(5Z,8Z,11Z,14Z,17Z)/18:2(9Z,12Z))): 1-20:5(5Z,8Z,11Z,14Z,17Z)-2-lysophosphatidylcholine + Triacylglycerol (18:2(9Z,12Z)/20:5(5Z,8Z,11Z,14Z,17Z)/18:2(9Z,12Z)) = Phosphatidylcholine(20:5(5Z,8Z,11Z,14Z,17Z)/18:2(9Z,12Z)) + 1,2-Diacyl-sn-glycerol(18:2(9Z,12Z)/20:5(5Z,8Z,11Z,14Z,17Z))
